Source: MetaCyc pathway diagram

Processes:
1. trp => 3-(aminomethyl)indole
2. SAM + 3-(aminomethyl)indole => (1H-indol-3-yl)-N-methylmethanamine + SAH + H+
   catalysed by: 3-aminomethylindole N-methyltransferase (inhibited by phosphate, carbonate)
3. SAM + (1H-indol-3-yl)-N-methylmethanamine => gramine + SAH + H+
   catalysed by: 3-aminomethylindole N-methyltransferase (inhibited by phosphate, carbonate)

Pathway name: gramine biosynthesis

Identifier: PWY-5467
